Pathway figure: Differential regulation of the jasmonic acid (JA) pathway in IR56 rice infested by TN1-BPH and IR56-BPH
Paper: Transcriptomic Comparison of Rice lncRNAs in Response to Feeding by Brown Planthopper Populations with Different Virulence. Yaxuan Wang, et al. Int J Mol Sci. 2025 Apr;26(8). PMC12026508, F5

Caption: Differential regulation of the jasmonic acid (JA) pathway in IR56 rice infested by TN1-BPH and IR56-BPH. This schematic illustrates the contrasting regulatory roles of lncRNAs in the JA biosynthesis pathway and flavonoid (e.g., proanthocyanidin) biosynthesis under infestations by TN1-BPH (left) and IR56-BPH (right) in IR56 rice. TN1-BPH infestation (resistance): Under TN1-BPH infestation, α-linolenic acid is metabolized into JA derivatives through the sequential actions of OsLOX (LOC_Os04g37430) and OsACX (LOC_Os06g24704), which are upregulated. The upregulation of these JA pathway genes enhances JA-CoA synthesis. These factors contributed to enhanced resistance of IR56 rice to TN1-BPH. IR56-BPH infestation (susceptibility): In contrast, IR56 rice infested by IR56-BPH shows reduced partial JA biosynthesis. Specific lncRNAs, such as LNC_004240, LNC_000792, and LNC_001423, may suppress the expression of the JA biosynthesis gene OsLOX (LOC_Os04g37430), while LNC_003373 and LNC_000564 may inhibit OsACX (LOC_Os06g24704) expression, resulting in decreased JA-CoA production and weakened defense responses. Concurrently, the expression of the key enzyme OsLAR (LOC_Os04g53850) in the phenylalanine metabolic pathway was downregulated by LNC_002533, potentially reducing proanthocyanidin production. These metabolic changes may collectively contribute to the increased susceptibility of IR56 rice to IR56-BPH. Visual elements are represented as follows: red upward arrows for upregulation, blue downward arrows for downregulation, gray vertical bars for no significant change, and multiple arrows indicate greater fold changes in expression
